Organism: Bos taurus
Type: enzyme
General function: Inorganic ion transport and metabolism

Associated metabolites
Copper; Superoxide

Protein: Superoxide dismutase [Cu-Zn] (UniProt Q9TS96, BMDBP00592)